Kinetic measurements of one enzymatic reaction
Homo sapiens: memapsin 2 (EC 3.4.23.46), BACE1 (P56817). Source: Proteolytic activation of recombinant pro-memapsin 2 (pro-beta-secretase) studied with new fluorogenic substrates (PMID 11015226).
  - forward direction; recombinant; pH 4.5, 37 °C; Km(Arg-Glu(5-[(2-aminoethyl)amino]-naphthalene-1-sulfonic acid)-Glu-Val-Asn-Leu-Asp-Ala-Glu-Phe-Lys(4-(4-dimethylaminophenylazo)benzoic acid)-Arg) 5.4e-06 ± 1.1e-06 M, kcat 0.004 ± 0.0003333 s^-1, kcat/Km(Arg-Glu(5-[(2-aminoethyl)amino]-naphthalene-1-sulfonic acid)-Glu-Val-Asn-Leu-Asp-Ala-Glu-Phe-Lys(4-(4-dimethylaminophenylazo)benzoic acid)-Arg) 733.3 ± 83.33 M^-1 s^-1
  - forward direction
  - forward direction; inhibited by OM99-2

Reaction: H2O + Arg-Glu(5-[(2-aminoethyl)amino]-naphthalene-1-sulfonic acid)-Glu-Val-Asn-Leu-Asp-Ala-Glu-Phe-Lys(4-(4-dimethylaminophenylazo)benzoic acid)-Arg <-> Asp-Ala-Glu-Phe-Lys(4-(4-dimethylaminophenylazo)benzoic acid)-Arg + Arg-Glu(5-[(2-aminoethyl)amino]-naphthalene-1-sulfonic acid)-Glu-Val-Asn-Leu (SABIO-RK)